A KEGG ortholog group

## Functional classification
  KEGG Orthology (KO) > Not Included in Pathway or Brite > Unclassified: signaling and cellular processes > Signaling proteins

The ortholog described above: putative transcriptional regulator
KEGG ortholog K07167
Symbol: chrR

## Cross-references
  COG: COG3806

## References
  Newman JD et al. The importance of zinc-binding to the function of Rhodobacter sphaeroides ChrR as an anti-sigma factor. J Mol Biol 313:485-99 (2001) PMID:11676534
  Lourenco RF and Gomes SL. The transcriptional response to cadmium, organic hydroperoxide, singlet oxygen and UV-A mediated by the sigmaE-ChrR system in Caulobacter crescentus. Mol Microbiol 72:1159-70 (2009) PMID:19400803
